2-deoxy-D-ribose 1-phosphate degradation in Shouchella clausii (strain KSM-K16) (Alkalihalobacillus clausii)

Class: Carbohydrate degradation

Sub-pathway: D-glyceraldehyde 3-phosphate and acetaldehyde from 2-deoxy-alpha-D-ribose 1-phosphate
Step 1 of 2: Phosphopentomutase, gene deoB (ABC1783), UniProt Q5WH37, EC 5.4.2.7
  2-deoxy-alpha-D-ribose 1-phosphate = 2-deoxy-D-ribose 5-phosphate [RHEA:27658]
  alpha-D-ribose 1-phosphate = D-ribose 5-phosphate [RHEA:18793]
  Cofactors: Mn(2+)
  Location: Cytoplasm
  Evidence for the pathway: by sequence model
Step 2 of 2: Deoxyribose-phosphate aldolase, gene deoC (ABC1666), UniProt Q5WHF4, EC 4.1.2.4
  2-deoxy-D-ribose 5-phosphate = D-glyceraldehyde 3-phosphate + acetaldehyde [RHEA:12821]
  Location: Cytoplasm
  Function: Catalyzes a reversible aldol reaction between acetaldehyde and D-glyceraldehyde 3-phosphate to generate 2-deoxy-D-ribose 5-phosphate.
  Evidence for the pathway: by sequence model
